FYB: innate immunity interactions
Curated in InnateDB. Organism: Homo sapiens.

FYB interacts with LCP2 (physical association). coimmunoprecipitation, T cell, T-lymphocyte cell line, PMID 19812192; coimmunoprecipitation, PMID 9207119; affinity chromatography technology, PMID 9207119; anti bait coimmunoprecipitation, PMID 20534575